Curated chemical-gene interactions, Comparative Toxicogenomics Database
Organism: organism not stated

The compound analog results in decreased activity of protein:
- ACHE, BCHE (PMID 21630390)

Compound: decahydro-2-naphthyl-N-n-butylcarbamate (MeSH C570679)
